Pathway figure: CMTM7 activates Rab5 which controls the fusion of early endosomes and affects EGFR protein trafficking, an essential part of the PI3K/AKT signaling pathway
Paper: Research Advances in CKLF-like MARVEL Transmembrane Domain-containing Family in Non-small Cell Lung Cancer. Keheng Wu, et al. Int J Biol Sci. 2019;15(12):2576-2583. PMC6854381, F6
Candidate Homo sapiens genes, from OCR of the figure and alias matching: EGF, CMTM7, EGFR
